5-L-Glutamyl-L-alanine (cpd15236) in ModelSEED biochemistry

formula C8H13N2O5, charge -1, mass 217.0; SMILES C[C@H](NC(=O)CC[C@H]([NH3+])C(=O)[O-])C(=O)[O-]; InChIKey WQXXXVRAFAKQJM-WHFBIAKZSA-M

Synonyms: gamma-Glu-Ala; gamma-L-glutamyl-L-alanine

MetaCyc CPD-22081; BiGG gluala

Formed in:
- L-Alanine + GSH <=> Cys-Gly + 5-L-Glutamyl-L-alanine (rxn09521)
Consumed in:
- 5-L-Glutamyl-L-alanine => L-Alanine + 5-Oxoproline (rxn10753)